Organism: Mus musculus

Receptors in cell-cell communication lists:
- Nrp1 (Neuropilin-1): listed by Baccin 2020, Cain 2020, CellTalkDB, ConnectomeDB2025, NicheNet v1, OmniPath ligrecextra, Skelly 2018; predicted; secreted ligand; curators' verdict: correct; PMID 29661844, 26053665, 22948112, 26194913, 9331348, 9883722
- Nrp2 (Neuropilin-2): listed by Baccin 2020, Cain 2020, CellTalkDB, ConnectomeDB2025, NicheNet v1, OmniPath ligrecextra, Skelly 2018; inferred from the human pair; stimulation; secreted ligand; curators' verdict: correct; PMID 22948112, 30679185, 10196546, 9331348, 29067024, 16816121
- Plxnd1 (Plexin-D1): listed by Baccin 2020, Cain 2020, CellChatDB v2, CellTalkDB, ConnectomeDB2025, OmniPath ligrecextra, Skelly 2018; SEMA3 signalling; secreted signaling; secreted ligand; curators' verdict: correct; PMID 27533782, 29661844, 15239958, 26194913, 27439112
- Nrp1+Nrp2+Plxnd1: listed by CellChatDB v2, LIANA mouse consensus; SEMA3 signalling; secreted signaling; PMID 27533782
- Nrp1+Plxna1: listed by CellChatDB v2, LIANA mouse consensus; SEMA3 signalling; secreted signaling; PMID 27533782
- Nrp1+Plxna2: listed by CellChatDB v2, LIANA mouse consensus; SEMA3 signalling; secreted signaling; PMID 27533782
- Nrp1+Plxna3: listed by CellChatDB v2, LIANA mouse consensus; SEMA3 signalling; secreted signaling; PMID 27533782
- Nrp1+Plxna4: listed by CellChatDB v2, LIANA mouse consensus; SEMA3 signalling; secreted signaling; PMID 27533782
- Nrp2+Plxna1: listed by CellChatDB v2, LIANA mouse consensus; SEMA3 signalling; secreted signaling; PMID 27533782
- Nrp2+Plxna2: listed by CellChatDB v2, LIANA mouse consensus; SEMA3 signalling; secreted signaling; PMID 27533782
- Nrp2+Plxna3: listed by CellChatDB v2, LIANA mouse consensus; SEMA3 signalling; secreted signaling; PMID 27533782
- Nrp2+Plxna4: listed by CellChatDB v2, LIANA mouse consensus; SEMA3 signalling; secreted signaling; PMID 27533782
- Plxna4 (Plexin-A4): listed by CellTalkDB, ConnectomeDB2025; inferred from the human pair; PMID 29661844
- Plxnb1 (Plexin-B1): listed by CellTalkDB, ConnectomeDB2025; inferred from the human pair; PMID 29348142

Ligand: Sema3c
Protein name: Semaphorin-3C